Model for HCMV inhibition of IFNG–stimulated MHC class II expression
Human Cytomegalovirus Inhibits Major Histocompatibility Complex Class II Expression By Disruption of the Jak/Stat Pathway . Daniel M. Miller, et al. J Exp Med. 1998 Mar 2;187(5):675-683. PMC2212176, F9

Model for HCMV inhibition of IFN-γ–stimulated MHC class II expression. HCMV IE and/or E genes disable Jak/Stat signal transduction by decreasing Jak1 expression, which inhibits IFN-γ–stimulated signal transduction. Inhibiting IFN-γ signaling prevents the upregulation of CIITA and protein–protein interactions between CIITA and class II promoter binding proteins that are believed to be required for MHC class II transcription.

Text mining of the figure suggests these Homo sapiens genes: JAK2, CIITA, MYH1, HLA-C
